Phospholipid molecule along with respective phospholipase (PL) cleavage sites
Focus on the glycerophosphocholine pathway in choline phospholipid metabolism of cancer. Kanchan Sonkar, et al. NMR Biomed. ;32(10):e4112-e4112. PMC6803034, F3

(A) Phospholipid molecule along with respective phospholipase (PL) cleavage sites. PLA1 hydrolyzes the ester bond at the Sn-1 position, and PLA2 hydrolyzes at the Sn-2 position. PLC hydrolyzes the glycerol-oriented phosphodiester-bond, and PLD hydrolyzes the alcohol-oriented phosphodiester-bond. PLB and Lyso-PLAs can hydrolyze at both the Sn-1 and Sn-2 positions showing both PLA1 and PLA2 activity. (B) Enzyme activity of GDPD5 and GDPD6. (C) Partial chemical structure of PE, PC, GPE, and GPC including chemical shift (ppm) values of the 1H spins of the Sn−1CH2 and Sn−2CH2 groups with their J‐coupling constants.

Automatic matches of the figure's words to Mus musculus gene names (unchecked): Gdpd5, oh, H2, H20
